Clarithromycin
Danio rerio, Comparative Toxicogenomics Database, MeSH D017291

Clarithromycin results in increased expression of mRNA:
- fosab, g6pc1a.1, igfbp1b, man2b2 (PMID 32454074)

Clarithromycin results in decreased expression of mRNA:
- aoc1, chia.3 (PMID 32454074)

Effects on cell and tissue processes:
- Clarithromycin results in increased lipid droplet formation, in Liver (PMID 32454074)
